MNXR133846: beta-galactosidase

Reaction: alpha-D-galactose 6-phosphate (MNXM1103987) + 2-nitrophenol (MNXM3468) = o-Nitrophenyl beta-D-galactopyranoside 6-phosphate (MNXM168730) + H2O (WATER)
Not balanced or not checked.
EC numbers: 3.2.1.23 (beta-galactosidase); 3.2.1.85 (6-phospho-beta-galactosidase); 3.2.1.86 (6-phospho-beta-glucosidase)

The same reaction in each source database:
- SABIO-RK 9618: H2O + o-Nitrophenyl beta-D-galactopyranoside 6-phosphate = D-Galactose 6-phosphate + o-Nitrophenol
